MNXR204567: reaction in the MetaNetX namespace

Reaction: D-glucose (MNXM1364061) + beta-D-fructose (MNXM1364098) = D-glucono-1,5-lactone (MNXM1369177) + D-sorbitol (MNXM736685)
Mass and charge balanced.
Compounds:
- D-glucose (MNXM1364061; chebi:4167), C6H12O6, charge 0, SMILES OC[C@H]1OC(O)[C@H](O)[C@@H](O)[C@@H]1O
- beta-D-fructose (MNXM1364098; chebi:28645), C6H12O6, charge 0, SMILES OC[C@H]1O[C@](O)(CO)[C@@H](O)[C@@H]1O
- D-glucono-1,5-lactone (MNXM1369177; chebi:16217), C6H10O6, charge 0, SMILES O=C1O[C@H](CO)[C@@H](O)[C@H](O)[C@H]1O
- D-sorbitol (MNXM736685; chebi:17924), C6H14O6, charge 0, SMILES OC[C@@H](O)[C@@H](O)[C@H](O)[C@@H](O)CO

The same reaction in each source database:
- VMH DGOR: D-glucose + D-Fructose => D-glucitol + Gluconolactone
